GLRX (Homo sapiens): relations recorded in Recon X
Pathway Commons derived these pairs by rule from the database's reactions. Any PMIDs belong to those reactions, and may not test the pair.

GLRX catalyses a step that follows the step catalysed by DBH [PMID 11297543]; MOXD1 [PMID 11297543]; SLC2A1 [PMID 2656669, 3170580, 8504756, 9230074, 10421229, 11297543 and 2 more]; SLC2A3 [PMID 2656669, 3170580, 8504756, 9230074, 10421229, 11297543 and 2 more]; SLC2A4 [PMID 2656669, 3170580, 8504756, 9230074, 10421229, 11297543 and 2 more].
GLRX catalyses a step that precedes the step catalysed by DBH [PMID 567644, 2394726, 11297543, 14416204]; MOXD1 [PMID 11297543]; SLC23A1 [PMID 10471399, 10556483, 10556521, 10631088, 11297543, 15705056].
GLRX controls consumption of dehydroascorbide(1-) [PMID 2394726, 11297543].
GLRX controls production of L-ascorbate [PMID 2394726, 11297543].